QCR10 (SGD:S000003529)
Organism: Saccharomyces cerevisiae S288C
Type: Gene Ontology causal activity model

Annotated activities:
- QCR10 acts in aerobic respiration [genetic interaction: PMID 8175712]
- QCR10 acts in mitochondrial electron transport, ubiquinol to cytochrome c [mutant phenotype: PMID 8175712]
Other statements:
- QCR10 (contributes to quinol-cytochrome-c reductase activity) [mutant phenotype: PMID 8175712]
- QCR10 (located in mitochondrion) [high throughput direct assay: PMID 16823961]
- QCR10 (part of respiratory chain complex III) [direct assay: PMID 8175712]